iECSP_1301: Methionine Metabolism
Organism: Escherichia coli O157:H7 str. TW14359
14 reactions and 13 genes.

reaction | equation | compartment | EC | gene rule | PMID
S-adenosylhomocysteine nucleosidase | S-Adenosyl-L-homocysteine + H2O => Adenine + S-Ribosyl-L-homocysteine | cytosol | 3.2.2.9 | pfs | -
S-ribosylhomocysteine cleavage enzyme | S-Ribosyl-L-homocysteine => 4,5-dihydroxy-2,3-pentanedione + L-Homocysteine | cytosol | 4.4.1.21 | luxS | -
4,5-dihydroxy-2,3-pentanedione cyclization (spontaneous) | 4,5-dihydroxy-2,3-pentanedione => (2R,4S)-2-methyl-2,4-dihydroxydihydrofuran-3-one | cytosol | - | none (spontaneous) | -
(2R,4S)-2-methyl-2,3,3,4-tetrahydroxytetrahydrofuran synthesis (spontaneous) | H2O + (2R,4S)-2-methyl-2,4-dihydroxydihydrofuran-3-one => (2R,4S)-2-methyl-2,3,3,4-tetrahydroxytetrahydrofuran | cytosol | - | none (spontaneous) | -
4,5-dihydroxy-2,3-pentanedione cyclization (spontaneous) | 4,5-dihydroxy-2,3-pentanedione => H2O + 4-hydroxy-5-methyl-3(2H)-furanone | cytosol | - | none (spontaneous) | -
Methionine synthase | 5-Methyltetrahydrofolate + L-Homocysteine => H+ + L-Methionine + 5,6,7,8-Tetrahydrofolate | cytosol | 2.1.1.13 | metH or metE | -
Methionine adenosyltransferase | ATP + H2O + L-Methionine => S-Adenosyl-L-methionine + Phosphate + Diphosphate | cytosol | 2.5.1.6 | metK | -
Methionine oxidation (spontaneous) | Hydrogen peroxide + L-Methionine => H2O + L-Methionine Sulfoxide | cytosol | - | none (spontaneous) | -
L-methionine-S-oxide reductase | L-Methionine Sulfoxide + Reduced thioredoxin => H2O + L-Methionine + Oxidized thioredoxin | cytosol | 1.8.4.14, 1.8.4.13 | (msrA and trxC) or (msrA and trxA) | -
Methionine oxidation 2 (spontaneous) | Hydrogen peroxide + L-Methionine => H2O + L-methionine-R-sulfoxide | cytosol | - | none (spontaneous) | -
L-methionine-R-sulfoxide reductase | L-methionine-R-sulfoxide + Reduced thioredoxin => H2O + L-Methionine + Oxidized thioredoxin | cytosol | 1.8.4.14 | (yeaA and trxC) or (yeaA and trxA) | -
Homoserine O-succinyltransferase | L-Homoserine + Succinyl-CoA => CoA + O-Succinyl-L-homoserine | cytosol | 2.3.1.46 | metA | -
O-succinylhomoserine lyase (L-cysteine) | L-Cysteine + O-Succinyl-L-homoserine => L-Cystathionine + H+ + Succinate | cytosol | 2.5.1.48 | metB | -
Cystathionine b-lyase | L-Cystathionine + H2O => L-Homocysteine + Ammonium + Pyruvate | cytosol | 4.4.1.8 | malY or metC | -

Genes: pfs, malY, metC, metA, metK, metH, metE, msrA, trxC, trxA, yeaA, luxS, metB